microRNA: hsa-miR-6834-5p
Species: Homo sapiens
Database: miRTarBase
Content: experimentally tested microRNA to target interactions; genes are those of the organism named

Weak evidence from HITS-CLIP, PMID 19536157 (1):
PRDM12

Weak evidence from HITS-CLIP, PMID 23313552 (4):
- DCUN1D5 (defective in cullin neddylation 1 domain containing 5)
- GSN (gelsolin)
- SLC2A5 (solute carrier family 2 member 5)
- TEX261 (testis expressed 261)

Weak evidence from HITS-CLIP, PMID 23824327 (4):
- MORC4 (MORC family CW-type zinc finger 4)
- ACTR2 (actin related protein 2)
- SCIMP (SLP adaptor and CSK interacting membrane protein)
- OMA1 (OMA1 zinc metallopeptidase)

Weak evidence from HITS-CLIP, PMID 24906430 (1):
CDK15

Weak evidence from HITS-CLIP, PMID 27418678 (2):
- ACTC1 (actin alpha cardiac muscle 1)
- KIF3B (kinesin family member 3B)

Weak evidence from PAR-CLIP, PMID 20371350 (8):
AURKA, HRH2, MAP2K6, MED26, MMP17, NCAPH, OGT, RRP7A

Weak evidence from PAR-CLIP, PMID 21572407 (7):
- HNRNPA0 (heterogeneous nuclear ribonucleoprotein A0)
- TRAPPC2 (trafficking protein particle complex subunit 2)
- YIPF6 (Yip1 domain family member 6)
- RPS6KA5 (ribosomal protein S6 kinase A5)
- DCAF7 (DDB1 and CUL4 associated factor 7)
- UBXN2B (UBX domain protein 2B)
- RAD18 (RAD18 E3 ubiquitin protein ligase)

Weak evidence from PAR-CLIP, PMID 22012620 (3):
- AGK (acylglycerol kinase)
- ZNF385A (zinc finger protein 385A)
- VSTM5 (V-set and transmembrane domain containing 5)

Weak evidence from PAR-CLIP, PMID 22100165 (15):
- AGO1 (argonaute RISC component 1)
- ASTN1 (astrotactin 1)
- CASTOR2 (cytosolic arginine sensor for mTORC1 subunit 2)
- CDH7 (cadherin 7)
- HDIP1 (HDAC and MIER1 interacting protein 1)
- MED30 (mediator complex subunit 30)
- NSUN3 (NOP2/Sun RNA methyltransferase 3)
- PCP4L1 (Purkinje cell protein 4 like 1)
- SH3BP5L (SH3 binding domain protein 5 like)
- SLC25A44 (solute carrier family 25 member 44)
- SMOC1 (SPARC related modular calcium binding 1)
- SRGAP2 (SLIT-ROBO Rho GTPase activating protein 2)
- TPD52 (tumor protein D52)
- TPST2 (tyrosylprotein sulfotransferase 2)
- ZDHHC3 (zDHHC palmitoyltransferase 3)

Weak evidence from PAR-CLIP, PMID 22291592 (3):
CREB1, TMEM119, STAT5B

Weak evidence from PAR-CLIP, PMID 23446348 (2):
- UBL4A (ubiquitin like 4A)
- ZXDB (zinc finger X-linked duplicated B)

Weak evidence from PAR-CLIP, PMID 23592263 (30):
ABCC5, ANKHD1-EIF4EBP3, ARF3, ARHGEF2, ATG9A, ATXN7L3B, CBX5, CSTF1, EIF4EBP3, GRB2, HYOU1, IL2RB, LINC00598, LINC02691, MSANTD3, NCR3LG1, NDUFA5, PAX5, PLEKHG2, RBM28, SEPTIN8, SLC7A5, SRCIN1, SUGT1, TMEM37,
TPM2, TUBB2A, UBA1, UBN2, WNT3

Weak evidence from PAR-CLIP, PMID 24398324 (1):
- ZCCHC3 (zinc finger CCHC-type containing 3)

Weak evidence from PAR-CLIP, PMID 26701625 (13):
APEX1 CTDSP1 ELFN2 HS6ST1 KMT2D LARP1 MKNK2 MSN RBM38 SRF TMEM127 TUBB YWHAZ

Weak evidence from PAR-CLIP, PMID 27292025 (6):
ARL6IP1, G6PC3, PHB2, PPP1R11, RPL23A, STIM1
